Pathway figure: Schematic diagram represents the DEGs expression enriched in SA, JA and ET signalling pathway
Paper: Unveiling the wheat-rust battleground: A transcriptomic journey. K.K. Chetan, et al. Heliyon. 2024 Dec 15;10(23). PMC11648920, F3
Text mining of the figure suggests these Homo sapiens genes: NPR1, EBF1, EBF2

Caption: The schematic diagram represents the DEGs expression enriched in SA, JA and ET signalling pathway. In SA signalling pathway, genes encoding NPR1 and PR genes were downregulated as a response to Puccinia infection in susceptible wheat cultivar. In JA signalling pathway, genes encoding COI1 and JAZ protein were sightly downregulated. In case of ET signalling pathway, genes encoding ETR, CTR1, EIN2, EIN3 and EBF1 were strongly downregulated that results in susceptibility to rust due to interruption of SA, JA and ET signalling pathway
